Uhrf1 (MGI:MGI:1338889)
Organism: Mus musculus
Type: Gene Ontology causal activity model

Annotated activities:
- Uhrf1 has protein binding; input Uhrf1 [PMID 18692478]
- Uhrf1 has ubiquitin protein ligase activity [PMID 14993289]
Other statements:
- Uhrf1 (located in heterochromatin) [PMID 17994007]
- Uhrf1 (located in nucleus) [PMID 9880673]